Curated chemical-gene interactions, Comparative Toxicogenomics Database
Organism: Mus musculus

The compound results in increased expression of mRNA:
- Alox12e, Calm4, Casp14, CES3, Clca1, Clca2, Cyp17a1, Cyp2b19, Fcgbp, Flg, Hrnr, Il20ra, Il36rn, Krt1, Krt10, Lce1a2, Lce1b, Lce1c, Lce1d, Lce1f, Lce1i, Lipm, Loricrin, Otop3, Pla2g4f, Plcxd1, Sdr16c5, Susd2, Tmprss4 (PMID 22982537)

The compound affects the localization of protein:
- Casp14 (PMID 22982537)

The compound results in increased expression of protein:
- Flg (PMID 22982537)

Compound: beta-damascenone (MeSH C075388)
